# PflR regulon

Organism: Streptococcus gordonii str. Challis substr. CH1
Source: RegPrecise 3
Regulator type: Transcription factor
Regulation mode: repressor
Size: 6 genes in 3 operons
Method: comparative genomics reconstruction; positions are relative to the first gene's start codon

Regulated operons:
Operon pflA
  Site: TCGTAATTGTATTTATTGCGT at -60 (score 5.2)
  pflA (SGO_1794): Pyruvate formate-lyase activating enzyme (EC 1.97.1.4)
Operon pflB-tal-gldA
  Site: AAGAAATAAAAATAATTTCAT at -39 (score 5.6)
  pflB (SGO_1788): Pyruvate formate-lyase (EC 2.3.1.54)
  tal (SGO_1787): transaldolase family protein
  gldA (SGO_1786): Glycerol dehydrogenase (EC 1.1.1.6)
Operon pflR-SPy2053
  Site: ACGCAATAAATACAATTACGA at -79 (score 5.8)
  pflR (SGO_1793): Pyruvate-formate lyase operon transcriptional regulator, DeoR family
  SPy2053 (SGO_1792): Predicted transcriptional regulator, DeoR family

Biological process: Formate metabolism
Regulator family: DeoR
Regulator locus tag: SGO_1793
Regulog: PflR - Streptococcaceae
